A lipid-related gene of Macaca mulatta (LIPID MAPS Proteome Database).

GO process: cellular response to lipopolysaccharide (IEA); cholesterol homeostasis (IEA); glucose homeostasis (IEA)
Domains: Scramblase

Name of this entry: PLSCR3, phospholipid scramblase 3 (Macaca mulatta).